GSK3 regulates cell death, renewal, and differentiation
An expanding GSK3 network: implications for aging research. Dylan C. Souder, et al. GeroScience. 2019 Aug;41(4):369-382. PMC6815315, Fig. 3

GSK3 regulates cell death, renewal, and differentiation. Active GSK3b increases mitochondrial permeability by phosphorylating proteins on the mitochondrial outer membrane. Subsequent release of cytochrome c triggers the intrinsic pathway leading to apoptosis. GSK3b also interacts with p53 and promotes cell cycle arrest and apoptosis. Inhibitory phosphorylation of GSK3b in response to insulin signaling promotes cell survival by blocking these pathways. Stem cell function is regulated in part through the activity of the WNT signaling pathway. GSK3b phosphorylates and targets beta-catenin for degradation in the absence of WNT signaling, blocking stem cell renewal

Text mining of the figure suggests these Homo sapiens genes: IGF1, IRS1, APC, CTNNB1, MCL1
